Organism: Saccharomyces cerevisiae S288C
Source: Saccharomyces Genome Database

Repressed targets (1):
- SIP5 (YMR140W), Sip5p: cellular response to glucose stimulus

Regulator: VHS1
Regulator gene: YDR247W, putative serine/threonine protein kinase VHS1
